MNXR196670: RXN-12324.c

Reaction: beta-D-Man-(1->4)-beta-D-GlcA-(1->2)-alpha-D-Man-(1->3)-beta-D-Glc-(1->4)-alpha-D-Glc-di-trans,octa-cis-undecaprenyl diphosphate (MNXM1371554) + phosphoenolpyruvate (MNXM73) = 4,6-CH3(COO-)C-D-Man-beta-(1->4)-GlcA-beta-(1->2)-D-Man-alpha-(1->3)-D-Glc-beta-(1->4)-D-Glc-alpha-1-diphospho-ditrans,octacis-undecaprenol (MNXM14681) + phosphate (MNXM9)
Mass and charge balanced.
Compounds:
- beta-D-Man-(1->4)-beta-D-GlcA-(1->2)-alpha-D-Man-(1->3)-beta-D-Glc-(1->4)-alpha-D-Glc-di-trans,octa-cis-undecaprenyl diphosphate (MNXM1371554; chebi:61230), C85H137O33P2, charge -3, SMILES CC(C)=CCC/C(C)=C/CC/C(C)=C/CC/C(C)=C\CC/C(C)=C\CC/C(C)=C\CC/C(C)=C\CC/C(C)=C\CC/C(C)=C\CC/C(C)=C\CC/C(C)=C\COP(=O)([O-])OP(=O)([O-])O[C@H]1O[C@H](CO)[C@@H](O[C@@H]2O[C@H](CO)[C@@H](O)[C@H](O[C@H]3O[C@H](CO)[C@@H](O)[C@H](O)[C@@H]3O[C@@H]3O[C@H](C(=O)[O-])[C@@H](O[C@@H]4O[C@H](CO)[C@@H](O)[C@H](O)[C@@H]4O)[C@H](O)[C@H]3O)[C@H]2O)[C@H](O)[C@H]1O
- phosphoenolpyruvate (MNXM73; chebi:58702), C3H2O6P, charge -3, SMILES C=C(OP(=O)([O-])[O-])C(=O)[O-]
- 4,6-CH3(COO-)C-D-Man-beta-(1->4)-GlcA-beta-(1->2)-D-Man-alpha-(1->3)-D-Glc-beta-(1->4)-D-Glc-alpha-1-diphospho-ditrans,octacis-undecaprenol (MNXM14681; metacycM:CPD-13262), C88H138O35P2, charge -4, SMILES C/C=C(/C)CC/C=C(/C)CC/C=C(/C)CC/C=C(/C)CC/C=C(/C)CC/C=C(/C)CC/C=C(/C)CC/C=C(/C)CC/C=C(\C)CC/C=C(\C)CC/C=C(\C)COP(=O)([O-])OP(=O)([O-])O[C@H]1O[C@H](CO)[C@@H](O[C@@H]2O[C@H](CO)[C@@H](O)[C@H](O[C@H]3O[C@H](CO)[C@@H](O)[C@H](O)[C@@H]3O[C@@H]3O[C@H](C(=O)[O-])[C@@H](O[C@@H]4O[C@@H]5COC(C)(C(=O)[O-])O[C@H]5[C@H](O)[C@@H]4O)[C@H](O)[C@H]3O)[C@H]2O)[C@H](O)[C@H]1O
- phosphate (MNXM9; chebi:43474), HO4P, charge -2, SMILES [H]OP(=O)([O-])[O-]
EC numbers: 2.5.1.-

The same reaction in each source database:
- ModelSEED rxn22778 (RXN-12324.c): Phosphoenolpyruvate + D-Man-beta-(1->4)-GlcA-beta-(1->2)-D-Man-alpha-(1->3)-D-Glc-beta-(1->4)-D-Glc-alpha-1-diphospho-ditrans,octacis-undecaprenol = Phosphate + 4,6-CH3(COO-)C-D-Man-beta-(1->4)-GlcA-beta-(1->2)-D-Man-alpha-(1->3)-D-Glc-beta-(1->4)-D-Glc-alpha-1-diphospho-ditrans,octacis-undecaprenol
